Paper: PMC12806182
Pathway figure: A schematic representation of a dynamic seesaw-like model of nanoceria and different enzyme-mimicking activities by ceria-based nanozymes
